PGK1, PKM2, KHKC/KHKA acting as protein kinases
Homo sapiens pathway, WikiPathways WP5433
Classified as: glycolysis pathway; kinase mediated signaling pathway; eukaryotic cell

This pathway shows the variable role of metabolic kinases, PGK1, PKM1 and KHKC/KHKA, acting as protein kinases. They are able to phosphorylate and thereby activate second messenger enzymes, which greatly influence cellular functions. This Pathway is based on Figure 1 of the paper "Metabolic Kinases Moonlighting as Protein Kinases" PMID: 29463470.

How the pathway is wired (the order is not curated; it follows the arrows of the diagram):
1. Beclin1 (BECN1) => Beclin1 (BECN1) {P} (catalysed by PGK1; PMID 28238651)
2. Beclin1 (BECN1) {P} stimulates [Autophage] (dashed line)
3. PRPS1 => PRPS1 {P} (catalysed by KHKC:KHKA complex; PMID 27088854)
4. PRPS1 {P} stimulates [De Novo nucleic acid synthesis] (dashed line)
5. Fructose => F1-P (catalysed by KHKC:KHKA complex; PMID 27356213)
6. F1-P -> 1,3-BPG (dashed line)
7. 1,3-BPG => 3-PG (catalysed by PGK1; PMID 27105392)
8. 3-PG -> PEP (dashed line)
9. PEP => Pyruvate (catalysed by PKM2; PMID 25770102)
10. Pyruvate => Lactate
11. Glucose -> 1,3-BPG (dashed line)
12. PDHK1 (PDK1) [mitochondria] => PDHK1 (PDK1) {P} [mitochondria] (catalysed by PGK1; PMID 26942675)
13. PDHK1 (PDK1) {P} [mitochondria] -| [Mitochondrial pyruvate metabolism] [mitochondria] (dashed line)
14. Bcl2 [mitochondria] => Bcl2 {P} [mitochondria] (catalysed by PKM2; PMID 28035139)
15. Bcl2 {P} [mitochondria] -| [Apoptosis] [mitochondria] (dashed line)
16. AKT1S1 => AKT1S1 {P} (catalysed by PKM2; PMID 26876154)
17. AKT1S1 {P} stimulates [mTOR1 activation] (dashed line)
18. SNAP-23 (SNAP23) => SNAP-23 (SNAP23) {P} (catalysed by PKM2; PMID 28067230)
19. SNAP-23 (SNAP23) {P} stimulates [Exosome secretion] (dashed line)
20. MLC2 (MYL2) => MLC2 (MYL2) {P} (catalysed by PKM2; PMID 25412762)
21. MLC2 (MYL2) {P} stimulates [Cytokinesis] (dashed line)
22. Bub3 => Bub3 {P} (catalysed by PKM2; PMID 24316223)
23. Bub3 {P} stimulates [Mitosis] (dashed line)
24. PAK2 => PAK2 {P} (catalysed by PKM2; PMID 29335522)
25. PAK2 {P} stimulates [Cell invasion] (dashed line)
26. H3 (H3-3A) [nucleus] => H3 (H3-3A) {P} [nucleus] (catalysed by PKM2; PMID 22901803)
27. H3 (H3-3A) {P} [nucleus] stimulates [Gene transcription] [nucleus] (dashed line)
28. STAT3 [nucleus] => STAT3 {P} [nucleus] (catalysed by PKM2; PMID 22306293)
29. STAT3 {P} [nucleus] stimulates [Gene transcription] [nucleus] (dashed line)
30. H2AX [nucleus] => H2AX {P} [nucleus] (catalysed by PKM2; PMID 29312595)
31. H2AX {P} [nucleus] stimulates [Genomic instability] [nucleus] (dashed line)

Members (15): SNAP23, PAK2, PKM, BUB3, PDK1, KHK, PRPS1, AKT1S1, H3-3A, MYL2, STAT3, BECN1, H2AX, PGK1, BCL2

Compounds: Pyruvate, F1-P, 3-PG, 1,3-BPG, Fructose, Lactate, Glucose, PEP

Linked pathways: Genomic instability; Mitosis; Autophage; Exosome secretion; Mitochondrial pyruvate metabolism; Gene transcription; Cell invasion; Cytokinesis; Apoptosis; De Novo nucleic acid synthesis; mTOR1 activation
References:
- He CL et al. (2016) Pyruvate Kinase M2 Activates mTORC1 by Phosphorylating AKT1S1. Sci Rep. PMID 26876154
- Yang W et al. (2012) PKM2 phosphorylates histone H3 and promotes gene transcription and tumorigenesis. Cell. PMID 22901803
- Xia L et al. (2017) Pyruvate kinase M2 phosphorylates H2AX and promotes genomic instability in human tumor cells. Oncotarget. PMID 29312595
- Cheng TY et al. (2018) Pyruvate kinase M2 promotes pancreatic ductal adenocarcinoma invasion and metastasis through phosphorylation and stabilization of PAK2 protein. Oncogene. PMID 29335522
- Yang W et al. (2015) Pyruvate kinase M2 at a glance. J Cell Sci. PMID 25770102
- Liang J et al. (2017) Mitochondrial PKM2 regulates oxidative stress-induced apoptosis by stabilizing Bcl2. Cell Res. PMID 28035139
- Jiang Y et al. (2014) PKM2 phosphorylates MLC2 and regulates cytokinesis of tumour cells. Nat Commun. PMID 25412762
- Li X et al. (2016) A splicing switch from ketohexokinase-C to ketohexokinase-A drives hepatocellular carcinoma formation. Nat Cell Biol. PMID 27088854
- Li X et al. (2016) PGK1 is a new member of the protein kinome. Cell Cycle. PMID 27105392
- Wei Y et al. (2017) Pyruvate kinase type M2 promotes tumour cell exosome release via phosphorylating synaptosome-associated protein 23. Nat Commun. PMID 28067230
- Li X et al. (2016) Mitochondria-Translocated PGK1 Functions as a Protein Kinase to Coordinate Glycolysis and the TCA Cycle in Tumorigenesis. Mol Cell. PMID 26942675
- Li X et al. (2016) Fructokinase A acts as a protein kinase to promote nucleotide synthesis. Cell Cycle. PMID 27356213
- Gao X et al. (2012) Pyruvate kinase M2 regulates gene transcription by acting as a protein kinase. Mol Cell. PMID 22306293
- Jiang Y et al. (2014) PKM2 regulates chromosome segregation and mitosis progression of tumor cells. Mol Cell. PMID 24316223
- Qian X et al. (2017) Phosphoglycerate Kinase 1 Phosphorylates Beclin1 to Induce Autophagy. Mol Cell. PMID 28238651